Curated chemical-gene interactions, Comparative Toxicogenomics Database
Organism: Mytilus galloprovincialis

The compound affects the expression of mRNA:
- ABCB1, ABCC2, HSPA8 (PMID 17083914)

The compound results in decreased expression of mRNA:
- MVP (PMID 17083914)

Effects on cell and tissue processes:
- the compound results in increased cellular response to DNA damage stimulus, in Gills (PMID 23537583)
- the compound results in increased lipid catabolic process (PMID 23537583)
- the compound affects phenylalanine-tRNA ligase activity (PMID 23537583)
- the compound affects ribosome assembly (PMID 23537583)

Compound: Mercuric Chloride (MeSH D008627)
